Left side:
- bilirubin IXalpha bis-beta-D-glucuronoside [bis(β-glucosyluronate)bilirubin] (outside): CHEBI:58471; formula C45H50N4O18, charge -2; SMILES C=CC1=C(C)/C(=C\c2[nH]c(Cc3[nH]c(/C=C4/NC(=O)C(C)=C4C=C)c(C)c3CCC(=O)O[C@@H]3O[C@H](C(=O)[O-])[C@@H](O)[C@H](O)[C@H]3O)c(CCC(=O)O[C@@H]3O[C@H](C(=O)[O-])[C@@H](O)[C@H](O)[C@H]3O)c2C)NC1=O
Right side:
- bilirubin IXalpha bis-beta-D-glucuronoside [bis(β-glucosyluronate)bilirubin] (inside): CHEBI:58471; formula C45H50N4O18, charge -2; SMILES C=CC1=C(C)/C(=C\c2[nH]c(Cc3[nH]c(/C=C4/NC(=O)C(C)=C4C=C)c(C)c3CCC(=O)O[C@@H]3O[C@H](C(=O)[O-])[C@@H](O)[C@H](O)[C@H]3O)c(CCC(=O)O[C@@H]3O[C@H](C(=O)[O-])[C@@H](O)[C@H](O)[C@H]3O)c2C)NC1=O
Reaction SMILES (left to right): C=CC1=C(C)/C(=C\C2=C(C)C(CCC(=O)O[C@@H]3O[C@H](C(=O)[O-])[C@@H](O)[C@H](O)[C@H]3O)=C(CC3=C(CCC(=O)O[C@@H]4O[C@H](C(=O)[O-])[C@@H](O)[C@H](O)[C@H]4O)C(C)=C(/C=C4/NC(=O)C(C)=C4C=C)N3)N2)NC1=O>>C=CC1=C(C)/C(=C\C2=C(C)C(CCC(=O)O[C@@H]3O[C@H](C(=O)[O-])[C@@H](O)[C@H](O)[C@H]3O)=C(CC3=C(CCC(=O)O[C@@H]4O[C@H](C(=O)[O-])[C@@H](O)[C@H](O)[C@H]4O)C(C)=C(/C=C4/NC(=O)C(C)=C4C=C)N3)N2)NC1=O
Status: approved, transport across a membrane, chemically balanced.

Enzymes curated in Swiss-Prot (2 proteins, 1 organisms):
- Homo sapiens (Human): SLCO1B3, Solute carrier organic anion transporter family member 1B3 (Q9NPD5; experimental; PMID:22232210); SLCO1B1, Solute carrier organic anion transporter family member 1B1 (Q9Y6L6; experimental; PMID:22232210)

Literature: PMID:22232210

These participants make up RHEA:72795: bilirubin IXalpha bis-beta-D-glucuronoside(out) = bilirubin IXalpha bis-beta-D-glucuronoside(in)
Cross-references: Reactome R-HSA-9661446.3
